MNXR108235: R03535

Reaction: 2 H(+) (MNXM1) + propynoate (MNXM2422) + pyrroloquinoline quinol (MNXM765) = prop-2-ynal (MNXM2716) + pyrroloquinoline quinone (MNXM601) + H2O (WATER)
Mass and charge balanced.
Compounds:
- H(+) (MNXM1; mnx:PROTON), H, charge 1, SMILES [H+]
- propynoate (MNXM2422; chebi:15364), C3HO2, charge -1, SMILES C#CC(=O)[O-]
- pyrroloquinoline quinol (MNXM765; chebi:77660), C14H4N2O8, charge -4, SMILES O=C([O-])C1=CC2=C(O)C([O-])=C3N=C(C(=O)[O-])C=C(C(=O)[O-])C3=C2N1
- prop-2-ynal (MNXM2716; chebi:27976), C3H2O, charge 0, SMILES C#CC=O
- pyrroloquinoline quinone (MNXM601; chebi:58442), C14H3N2O8, charge -3, SMILES O=C([O-])C1=CC2=C(N1)C1=C(N=C(C(=O)[O-])C=C1C(=O)[O-])C(=O)C2=O
- H2O (WATER; mnx:WATER), H2O, charge 0, SMILES [H]O[H]
EC numbers: 1.2.5.2 (aldehyde dehydrogenase (quinone)); 1.2.99.3 (Transferred entry: 1.2.5.2)

The same reaction in each source database:
- KEGG R03535: PQQH2 + Propynoate <=> 2-Propynal + PQQ + H2O
- ModelSEED rxn02520 (R03535): H+ + Propynoate + PQQH2 = H2O + Pyrroloquinoline-quinone + 2-Propyn-1-al
- ModelSEED rxn31991 (rxn762_m): H2O + Pyrroloquinoline-quinone + 2-Propyn-1-al = H+ + Propynoate + PQQH2
- ModelSEED rxn31995 (rxn762_p): H2O + Pyrroloquinoline-quinone + 2-Propyn-1-al = H+ + Propynoate + PQQH2
